glycophorin A
KEGG ortholog K06575
Symbol: GYPA, CD235a

## Pathways
Hematopoietic cell lineage (map04640)
Malaria (map05144)

## Diseases
Malaria (H00361)

## Functional classification
KEGG Orthology (KO) > Brite Hierarchies > Protein families: signaling and cellular processes > CD molecules
CD molecules > Proteins

## Genes in model organisms
Homo sapiens (human): GYPA
Mus musculus (house mouse): Gypa
Rattus norvegicus (rat): Gypa

## References
Siebert PD and Fukuda M. Isolation and characterization of human glycophorin A cDNA clones by a synthetic oligonucleotide approach: nucleotide sequence and mRNA structure. Proc Natl Acad Sci U S A 83:1665-9 (1986) PMID:3456608
